Automatic matches of the figure's words to Homo sapiens gene names (unchecked): RYR2, BAX, CASP1, CASP2, CASP4, CASP5, CASP6, CASP8, CASP9, CASP10, CASP12, CASP14, CASP3, CASP7, BCL2

Caption: In left atrium, through differentially regulating critical proteins‐ by reducing RyR2 levels and increasing Connexin 43 expression, Dapagliflozin partially suppresses the inducibility of atrial fibrillation. In left ventricle, Dapagliflozin protects against MR induced apoptosis through suppressing ER stress pathway. AF indicates atrial fibrillation; ER, endoplasmic reticulum; LA, left atrium; and LV, left ventricle.
Paper: Dapagliflozin Improves Cardiac Hemodynamics and Mitigates Arrhythmogenesis in Mitral Regurgitation‐Induced Myocardial Dysfunction. Yu‐Wen Lin, et al. J Am Heart Assoc. 2021 Apr 6;10(7):e019274. PMC8174384, F9
Pathway figure: Summary of a postulated regulatory mechanism of action of dapagliflozin is shown to highlight its effect on improvement of mitral regurgitation (MR)‐induced cardiomyopathy
